GFM1: pathway-derived functional interactions
Reactome functional interaction network. Organism: Homo sapiens.

GFM1 is functionally linked, without direction, to [same complex, shared input] AURKAIP1, CHCHD1, DAP3, ERAL1, GADD45GIP1, KGD4, MRPL1, MRPL10, MRPL11, MRPL12, MRPL13, MRPL14, MRPL15, MRPL16, MRPL17, MRPL18, MRPL19, MRPL2, MRPL20, MRPL21, MRPL22, MRPL23, MRPL24, MRPL27, MRPL28, MRPL3, MRPL30, MRPL32, MRPL33, MRPL34, MRPL35, MRPL36, MRPL37, MRPL38, MRPL39, MRPL4, MRPL40, MRPL41, MRPL42, MRPL43, MRPL44, MRPL45, MRPL46, MRPL47, MRPL48, MRPL49, MRPL50, MRPL51, MRPL52, MRPL53, MRPL54, MRPL55, MRPL57, MRPL58, MRPL9, MRPS10, MRPS11, MRPS12, MRPS14, MRPS15, MRPS16, MRPS17, MRPS18A, MRPS18B, MRPS18C, MRPS2, MRPS21, MRPS22, MRPS23, MRPS24, MRPS25, MRPS26, MRPS27, MRPS28, MRPS30, MRPS31, MRPS33, MRPS34, MRPS35, MRPS5, MRPS6, MRPS7, MRPS9, OXA1L, PTCD3.